A glycan

## Properties
- Mass: 342.3
- Composition: (Fru)1 (Glc)1

Name of this glycan: (Fru)1 (Glc)1
KEGG glycan G10016

## Cross-references
- CCSD
- GlyTouCan: G91378WW
- JCGGDB: JCGG-STR024983
